MNXR132821: (S)-mandelate dehydrogenase

Reaction: FMNH2 (MNXM1107623) + 2-oxooctanoate (MNXM15920) + 2 H(+) (MNXM1) = FMN (MNXM1364147) + 2-hydroxyoctanoate (MNXM18604)
Mass and charge balanced.
Compounds:
- FMNH2 (MNXM1107623; chebi:57618), C17H21N4O9P, charge -2, SMILES CC1=C(C)C=C2C(=C1)NC1=C(NC(=O)NC1=O)N2C[C@H](O)[C@H](O)[C@H](O)COP(=O)([O-])[O-]
- 2-oxooctanoate (MNXM15920; chebi:176689), C8H13O3, charge -1, SMILES CCCCCCC(=O)C(=O)[O-]
- H(+) (MNXM1; mnx:PROTON), H, charge 1, SMILES [H+]
- FMN (MNXM1364147; chebi:17621), C17H21N4O9P, charge 0, SMILES CC1=C(C)C=C2C(=C1)N=C1C(=O)NC(=O)N=C1N2C[C@H](O)[C@H](O)[C@H](O)COP(=O)(O)O
- 2-hydroxyoctanoate (MNXM18604; chebi:133514), C8H15O3, charge -1, SMILES CCCCCCC(O)C(=O)[O-]
EC numbers: 1.1.99.31 ((S)-mandelate dehydrogenase)

The same reaction in each source database:
- SABIO-RK 6616: Riboflavin-5-phosphate + 2-Hydroxyoctanoate = Reduced FMN + 2-Oxooctanoate
